Biotransformation rule bt0438: Phenylacetate -> 2-Oxepin-2(3H)-ylideneacetate (EAWAG-BBD)

Aerobic Likelihood: Likely
EAWAG-BBD Reaction(s):
Not found
Comments:
This rule handles the aerobic phenylacetate pathway and includes ligation with CoA, epoxidation of the phenyl ring followed by isomerization to form the oxepin ring. CoA is removed to simplify the rule. Based on Teufel et al. (2010).
Similarities:
bt0217: Styrene oxide --> Phenylacetaldehyde
bt0442: Benzoate --> 3,4-Dehydroadipoate